Caption: Proposed biosynthetic pathway of compounds 1–8.
Paper: Sorbicillinoid Derivatives with the Radical Scavenging Activities from the Marine-Derived Fungus Acremonium chrysogenum C10. Chengbao Duan, et al. J Fungi (Basel). 2022 May;8(5):530. PMC9144096, F7
Pathway figure: Sorbicillinoid Derivatives with the Radical Scavenging Activities from the Marine-Derived Fungus Acremonium chrysogenum C10
